Protein-phospho-L-histidines (cpd27972) in ModelSEED biochemistry

formula C6H7N3O4PR2, charge -1; SMILES *[NH2+][C@@H](Cc1cn(P(=O)([O-])[O-])cn1)C(*)=O

Synonyms: N(tele)-phospho-L-histidine residue; Protein-tauphospho-L-histidines; a [protein]-N-phospho-L-histidine; a [protein]-Ntau-phospho-L-histidine

MetaCyc Protein-phospho-L-histidines, Protein-tauphospho-L-histidines; ChEBI 83586

Formed in:
- ATP + Protein-Histidines <=> ADP + 2 H+ + Protein-phospho-L-histidines (rxn17699, EC 2.7.13.2, 2.7.13.3)
Consumed in:
- H2O + H+ + Protein-phospho-L-histidines <=> Phosphate + Protein-Histidines (rxn43516, EC 3.9.1.3)
- 2 H+ + Protein-L-Aspartates + Protein-phospho-L-histidines <=> Protein-Histidines + CPD-21398 (rxn45499, EC 2.7.2.-)